Pathway figure: Biosynthesis and posttranscriptional processing of miRNA
Paper: DNA Methylation of Tumor Suppressive miRNAs in Non-Hodgkin’s Lymphomas. Rita Lok-Hay Yim, et al. Front Genet. 2012;3:233. PMC3492703, F1
Possible Homo sapiens genes, matched automatically to the figure's text: DGCR8, DROSHA, DICER1
Possible Mus musculus genes, matched automatically to the figure's text: Dgcr8, Drosha, Dicer1

Caption: Biosynthesis and posttranscriptional processing of miRNA. Schematic diagram summarizing the biosynthetic pathway and processing of miRNA to produce a mature miRNA ready to exert it function. RNA Pol II, RNA polymerase II; DGCR8, DiGeorge syndrome critical region gene-8; XPO-5, exportin-5; TRBP, TAR-binding protein; RISC, RNA-induced silencing complex; AGO, Argonaute.
